Ortholog: solute carrier family 9 (sodium/hydrogen exchanger), member 2
KEGG ortholog K14722
Symbol: SLC9A2, NHE2

[Functional classification]
KEGG Orthology (KO) > Brite Hierarchies > Protein families: signaling and cellular processes > Transporters
Transporters > Solute carrier family (SLC) > SLC9: Na+/H+ exchanger

[Genes in model organisms]
Homo sapiens (human): SLC9A2
Mus musculus (house mouse): Slc9a2
Rattus norvegicus (rat): Slc9a2
Danio rerio (zebrafish): slc9a2

[Cross-references]
GO: 0015385
TC: 2.A.36.1

[References]
Brett CL et al. Evolutionary origins of eukaryotic sodium/proton exchangers. Am J Physiol Cell Physiol 288:C223-39 (2005) doi:10.1152/ajpcell.00360.2004
